AMP biosynthesis via de novo pathway in Coxiella burnetii (strain CbuG_Q212) (Coxiella burnetii (strain Q212))

Class: Purine metabolism

Sub-pathway: AMP from IMP
Step 1 of 2: Adenylosuccinate synthetase, gene purA (CbuG_1009), UniProt B6J083, EC 6.3.4.4
  IMP + L-aspartate + GTP = N(6)-(1,2-dicarboxyethyl)-AMP + GDP + phosphate + 2 H(+) [RHEA:15753]
  Cofactors: Mg(2+)
  Location: Cytoplasm
  Evidence for the pathway: by sequence model
